Other alternative strategies to target protein synthesis pathway in MYC-driven medulloblastoma
Targeting protein synthesis pathways in MYC-amplified medulloblastoma. Devendra Kumar, et al. Discov Oncol. 2025 Dec;16(NA). PMC11711608, F4

Other alternative strategies to target protein synthesis pathway in MYC-driven medulloblastoma. Activation of MNK, PI3K/AKT, and AMPK signaling pathways can lead to increased protein synthesis and tumorigenesis

Automatic matches of the figure's words to Homo sapiens gene names (unchecked): PIK3CA, PIK3CB, PIK3CD, PIK3CG, PIK3R3, PIK3R4, PIK3R5, PIK3R6, PIK3R1, PIK3R2, PRKAA1, PRKAA2, PRKAB1, PRKAB2, PRKAG1, PRKAG2, PRKAG3, ATP7A, MKNK1, MKNK2, MTOR
